Subnetwork representation of protein interactions based on 78 mutated genes in 602 breast cancers []-[]
Signaling pathway switch in breast cancer. Arnaud Guille, et al. Cancer Cell Int. 2013;13:66-66. PMC3712008, Figure 2

Subnetwork representation of protein interactions based on 78 mutated genes in 602 breast cancers []-[]. Gene networks were inferred using the Reactome FI Cytoscape Plugin []. A total of 182 genes with more than 7 mutations in 602 breast cancer samples were used. Among them, 78 (43%) were mapped in the subnetwork and subsequently clustered into 12 modules, six of which were greater than 4. Finally, modules functions were assessed with pathway enrichment analysis (FDR < 0.05). Three main pathways can be recognized: the P53 pathway and DNA repair (14 genes/18%) in blue, the PI3K/AKT signaling pathway (13 genes/18%) in pink and the MAPK pathway (8 genes/10%) in green.

Candidate Homo sapiens genes, from OCR of the figure and alias matching: PTEN, GRIK2, CBLB, NCOR1, ACTN2, MED23, DMD, LAMA2, ATRX
